A KEGG ortholog group

Pathways
ABC transporters (map02010)

Functional classification
KEGG Orthology (KO) > Brite Hierarchies > Protein families: signaling and cellular processes > Transporters
Transporters > ABC transporters, prokaryotic type > Saccharide, polyol, and lipid transporters > General nucleoside transporter

This ortholog is general nucleoside transport system permease protein.
KEGG ortholog K23536
Symbol: nupC

Genes in model organisms
Bacillus subtilis subsp. subtilis 168: yufQ
Pseudomonas aeruginosa PAO1: PA0138

Cross-references
COG: COG1079
TC: 3.A.1.2.10 3.A.1.2.12 3.A.1.2.17 3.A.1.2.31

References
Martinussen J et al. Two nucleoside transporters in Lactococcus lactis with different substrate specificities. Microbiology 156:3148-57 (2010) doi:10.1099/mic.0.039818-0
